Organism: Mus musculus
Source: iPTMnet
Note: the organism is that of the substrates

Substrates (phosphorylation sites) (3):
- Rptor (regulatory associated protein of MTOR, complex 1): S863 (UniProt); PMID 19144319
- Mef2a (myocyte enhancer factor 2A): T310 (UniProt); PMID 17785444
- Stat3 (signal transducer and activator of transcription 3): S727 (UniProt); PMID 11553624

Enzyme: NLK
